Calcium homeostasis and organelle function in the pathogenesis of obesity and diabetes
Calcium homeostasis and organelle function in the pathogenesis of obesity and diabetes. Ana Paula Arruda, et al. Cell Metab. ;22(3):381-397. PMC4558313, F4

(A) In the liver of obese humans and animal models, the UPR is activated and the phosphorylation of IRE1 (inositol required 1), PERK (PKR-like endoplasmic reticulum localized kinase), and eIF2α are increased. However, the levels of sXBP1 and ATF6 (activating transcription factor 6) activity are decreased in obesity in the liver (similar to beta cells). Due to changes in ER membrane composition (increased ratio of PC/PE) the transport of Ca2+ from cytosol to ER lumen by SERCA is impaired, leading to decreased Ca2+ levels in ER. Also, in the liver of obese animals IP3R1 expression and activity are increased, which contributes both to decreased levels of ER Ca2+ and increased cytosolic and mitochondrial Ca2+. In the mitochondria, Ca2+ overload correlates with increased oxidative stress (ROS) and decreased oxidative function. Increased cytosolic Ca2+ also affects several cellular pathways such as autophagosome accumulation, and activates proteases such as calpain that cleaves and degrades ATG7. Both phenomena culminate in decreased autophagy, as seen in liver in obesity. Increased cytosolic Ca2+ also activates calcineurin leading to dephosphorylation of CRTC2 and its nuclear translocation, and activates CaMK to phosphorylate FOXO, with a direct impact on gluconeogenesis. CaMK also phosphorylates p38 and JNK leading to increased inflammation.In both adipocytes (B) and macrophages (C) of obese animal models, the UPR is activated and the phosphorylation of IRE1, PERK, ATF6 and eIF2α are increased. (B) In hypertrophic adipocytes there is increased deposition of Ca2+ surrounding the lipid droplets and increased cytosolic Ca2+ levels. NFAT transcription factors isoforms 2 and 4 are induced in obese adipose tissue driving expression of inflammatory genes. TRPV4 (Transient receptor potential cation channel subfamily V member 4) is a Ca2+-permeable ion channel that was first identified as an osmolality sensor. In adipocytes, it acts as a negative regulator of PGC1α and a positive regulator of inflammatory genes and proteins and JNK activity. These effects are related to the activation of ERK1/2. (C) Macrophages derived from obese animals show increased IP3R1 and ERO1α activity, which leads to higher Ca2+ release from ER to cytosol. In addition reduced levels of SERCA2b mRNA and protein expression is observed in this condition. Rise in cytosolic Ca2+ and mitochondrial oxidative stress have been shown to engage the NLRP3 inflammasome pathway. In addition, the alterations in macrophage activity in obesity have been shown to activate CaMKK (Calcium/calmodulin-dependent protein kinase kinase 2), the deletion of which leads to impaired cytokine secretion and phagocytosis and induces morphological changes.

Possible Homo sapiens genes, matched automatically to the figure's text: PC, ATF6, CRTC2, MCU, ATG7, TRPV4, CA1
Possible Mus musculus genes, matched automatically to the figure's text: pc, Atf6, Crtc2, Mcu, Atg7, Trpv4
